MNXR192913: reaction in the MetaNetX namespace

Reaction: 4-coumaroyl-diketide + (E)-feruloyl-CoA + H(+) = Demethoxycurcumin + CO2 + CoA
Mass and charge balanced.

The same reaction in each source database:
- MetaCyc RXN-21158: 4-coumaroyl-diketide + feruloyl-CoA + H+ => demethoxycurcumin + coenzyme A + CO2
